# Pkd1
Organism: Mus musculus
Protein name: Polycystin-1

Ligands in cell-cell communication lists:
Cdh1 (Cadherin-1): listed by NicheNet v1; predicted
Fgf7 (Fibroblast growth factor 7): listed by NicheNet v1; predicted